Reaction: Deoxyinosine + Arsenate <-> Hypoxanthine + 2-Deoxy-D-ribose 1-arsenate (SABIO-RK)
MetaNetX Reaction: MNXR131899

Salmonella typhimurium: purine-nucleoside phosphorylase (EC 2.4.2.1).
  Deoxyinosine + Arsenate => 2-Deoxy-D-ribose 1-arsenate + Hypoxanthine; rate law Michaelis-Menten; pH 7.1, 37 °C; concentration(Arsenate) 0.05 M, Km(Deoxyinosine) 0.00021 M, concentration(unknown compound) 8.333e-08 to 4.167e-07 katal l^-1, Vmax 0.009167 mol s^-1 g^-1, concentration(Deoxyinosine) 0 to 0.002 M